NNF2 (SGD:S000003321)
Organism: Saccharomyces cerevisiae S288C
Type: Gene Ontology causal activity model

Annotated activities:
- NNF2 has no recorded biological process [GO_REF:0000015]
- NNF2 has no recorded molecular function [GO_REF:0000015]
Other statements:
- NNF2 (located in endoplasmic reticulum) [PMID 26928762]